MNXR146986: tRNA (adenine-N(6)-)-methyltransferase

Reaction: S-adenosyl-L-homocysteine + tRNA containing N6-methyladenine = S-adenosyl-L-methionine + an adenine in tRNA
Not balanced or not checked.
Compounds:
- S-adenosyl-L-homocysteine (MNXM1102167; chebi:57856), C14H20N6O5S, charge 0, SMILES NC1=NC=NC2=C1N=CN2[C@@H]1O[C@H](CSCC[C@H]([NH3+])C(=O)[O-])[C@@H](O)[C@H]1O
- tRNA containing N6-methyladenine (MNXM22243; keggC:C04159), C21H32N5O19P3*2, charge 0, SMILES [*][C@@H]1O[C@H](COP(=O)(O)O[C@H]2[C@@H](O)[C@H](N3C=NC4=C(NC)N=CN=C43)O[C@@H]2COP(=O)(O)O[C@H]2[C@@H](O)[C@H]([*])O[C@@H]2COP(=O)(O)O)[C@@H](O)[C@H]1O
- S-adenosyl-L-methionine (MNXM1363767; chebi:59789), C15H23N6O5S, charge 1, SMILES C[S+](CC[C@H]([NH3+])C(=O)[O-])C[C@H]1O[C@@H](N2C=NC3=C2N=CN=C3N)[C@H](O)[C@@H]1O
- an adenine in tRNA (MNXM740276; metacycM:tRNA-Adenines), C10H11N5O10P2*2, charge -2, SMILES [*]OP(=O)([O-])OC[C@H]1O[C@@H](N2C=NC3=C(N)N=CN=C32)[C@H](O)[C@@H]1OP(=O)([O-])O[*]
EC numbers: 2.1.1.55 (tRNA (adenine-N(6)-)-methyltransferase)

The same reaction in each source database:
- MetaCyc TRNA-ADENINE-N6--METHYLTRANSFERASE-RXN: S-adenosyl-L-methionine + an adenine in tRNA => S-adenosyl-L-homocysteine + an N6-methyladenine in tRNA + H+
